FAT1 (Very long-chain fatty acid transport protein, P38225), Saccharomyces cerevisiae S288c

Lipid metabolism enzyme curated in SwissLipids (SLP:000000129). Curated reactions: 1.

- ATP + tetracosanoate + CoA => diphosphate + AMP + tetracosanoyl-CoA [RHEA:33640]